Reaction: Ceramides + Oligoglycosylglucose = an oligoglycosyl-(1->4)-beta-D-glucosylceramide + H2O
Not balanced or not checked.
Compounds:
- Ceramides (MNXM1106783; seedM:cpd26685), C4H7NO3*2, charge 0, SMILES [*]C(=O)N[C@@H](CO)[C@@H]([*])O
- Oligoglycosylglucose (MNXM725901; seedM:cpd12234), C6H11O6*, charge 0, SMILES [*]O[C@H]1[C@H](O)[C@@H](O)C(O)O[C@@H]1CO
- an oligoglycosyl-(1->4)-beta-D-glucosylceramide (MNXM739051; metacycM:CPD-8555), C10H16NO8*3, charge 0, SMILES [*]O[C@H]1[C@H](O)[C@@H](O)[C@H](OC[C@H](NC([*])=O)[C@@H]([*])O)O[C@@H]1CO
- H2O (WATER; mnx:WATER), H2O, charge 0, SMILES [H]O[H]

The same reaction in each source database:
- ModelSEED: H2O + Oligoglycosylglucosylceramide = Oligoglycosylglucose + Ceramides

Names: EGCase; ENDOGLYCOSYLCERAMIDASE-RXN.c; endoglycoceramidase; endoglycosylceramidase; glycosyl-N-acetyl-sphingosine 1,1-beta-D-glucanohydrolase, oligoglycosylglucosylceramide glycohydrolase; oligoglycosylglucosyl(1<->1)ceramide glycohydrolase; oligoglycosylglucosyl-(1<->1)-ceramide glycohydrolase
EC numbers: 3.2.1.123 (endoglycosylceramidase)
Source identifiers: ModelSEED rxn19649
MetaNetX MNXR175422
